OR1E1 (Homo sapiens): relations recorded in Comparative Toxicogenomics Database
This database curates links between chemicals and genes. Its gene-to-gene pairs are inferred by rule, often only because both genes are linked to the same chemical, so the cited papers may not show a direct effect.

OR1E1 is affected by CGP 52608 [PMID 28238834]; crocidolite asbestos [PMID 17331233].
OR1E1 is in a complex with RORA.